# ankyrin repeat and BTB/POZ domain-containing protein 1
KEGG ortholog K10520
Symbol: ABTB1, BPOZ

Functional classification:
KEGG Orthology (KO) > Brite Hierarchies > Protein families: genetic information processing > Ubiquitin system
Ubiquitin system > Ubiquitin ligases (E3) > Multi subunit Ring-finger type E3 > Cul3 complex > Adoptor and target recognizing subunit (BTB)

Genes in model organisms:
Homo sapiens (human): ABTB1
Mus musculus (house mouse): Abtb1
Saccharomyces cerevisiae (budding yeast): YIL001W
Arabidopsis thaliana (thale cress): AT2G04740
Rattus norvegicus (rat): Abtb1
Danio rerio (zebrafish): abtb1
Schizosaccharomyces pombe (fission yeast): btb3
Oryza sativa japonica (Japanese rice): 4340880

References:
Dai KS et al. Molecular cloning and characterization of a novel human gene containing ankyrin repeat and double BTB/POZ domain. Biochem Biophys Res Commun 273:991-6 (2000) doi:10.1006/bbrc.2000.3053
